Proteasomal Pup-dependent pathway in Beutenbergia cavernae (strain ATCC BAA-8 / DSM 12333 / CCUG 43141 / JCM 11478 / NBRC 16432 / NCIMB 13614 / HKI 0122)

Class: Protein degradation

Member: Proteasome-associated ATPase, gene arc (Bcav_2242), UniProt C5BVA6
  Function: ATPase which is responsible for recognizing, binding, unfolding and translocation of pupylated proteins into the bacterial 20S proteasome core particle. May be essential for opening the gate of the 20S proteasome via an interaction with its C-terminus, thereby allowing substrate entry and access to the site of proteolysis. Thus, the C-termini of the proteasomal ATPase may function like a 'key in a lock' to induce gate opening and therefore regulate proteolysis.
  Evidence for the pathway: by sequence model
Member: Proteasome subunit beta, gene prcB (Bcav_2238), UniProt C5BVA2, EC 3.4.25.1
  Cleavage of peptide bonds with very broad specificity.
  Regulation: The formation of the proteasomal ATPase ARC-20S proteasome complex, likely via the docking of the C-termini of ARC into the intersubunit pockets in the alpha-rings, may trigger opening of the gate for substrate entry. Interconversion between the open-gate and close-gate conformations leads to a dynamic regulation of the 20S proteasome proteolysis activity.
  Location: Cytoplasm
  Function: Component of the proteasome core, a large protease complex with broad specificity involved in protein degradation.
  Evidence for the pathway: by sequence model
